qam (ZFIN:ZDB-GENE-070117-2291)
GO-CAM causal activity model. Organism: Danio rerio.

Annotated activities:
- ZDB-GENE-070117-2291 acts causally upstream of or within developmental pigmentation [mutant phenotype: PMID 9007256]